Sf3a2 (splicing factor 3A subunit 2)
Rattus norvegicus, PhosphoSitePlus regulatory sites

Protein type: RNA splicing; RNA-binding; Spliceosome
UniProt: Q6AXT8

Modified sites with a known effect (1):
- K10 acetylation: FQHRPGGkTGSGGVA | function: molecular association, regulation; enzymatic activity, inhibited | process: RNA splicing, induced | protein binding: p300 (induced) | note: reduces rat myocardial injury after reperfusion, alternative splicing to promote mitochondria function | PMID 38101749
